Relations of Homo sapiens INPP5F in Comparative Toxicogenomics Database, through Pathway Commons
Pathway Commons computed the links between genes from records about chemicals. Many just mean that two genes share a chemical or a treatment in the cited papers.

INPP5F has its expression controlled by NOG [PMID 27188386].
INPP5F is affected by (+)-catechin [PMID 24763279]; 17beta-estradiol [PMID 31614463]; 4-\{[(5,5,8,8-tetramethyl-5,6,7,8-tetrahydronaphthalen-2-yl)carbonyl]amino\}benzoic acid [PMID 16982809]; FR900359 [PMID 37730182]; Rosiglitazone [PMID 16982809]; aflatoxin B1 [PMID 27153756, 28458013]; all-trans-retinoic acid [PMID 33167477]; antimycin A [PMID 33770205]; aristolochic acid A [PMID 33212167]; benzo[a]pyrene [PMID 27901495]; bisphenol A [PMID 31601247, 33376534]; caffeine [PMID 35688186]; cisplatin [PMID 27392435]; cyclosporin A [PMID 25562108]; dorsomorphin [PMID 27188386]; doxorubicin [PMID 29803840]; hydrogen peroxide [PMID 18951874]; lead(0) [PMID 28903495]; panobinostat [PMID 33770205]; trichostatin A [PMID 28542535]; tunicamycin [PMID 33770205]; valproic acid [PMID 23179753, 24383497, 25979313, 26272509, 27188386, 28001369 and 1 more]; vorinostat [PMID 33770205].